Candidate Homo sapiens genes, from OCR of the figure and alias matching: TSL, TSC1, PTEN, RHEB, C2, RICTOR, RPS6, EEF2K

Caption: (A) The link between the inactivated S6K and activated CHICO is found in several sub-paths in the lnK and the InR mutant and is suggested to act as a secondary effect, reducing lifespan by FOXO inhibition. (B) Another commonly found link in several sub-paths of Lnk and InR and some paths of chico is the activation of AKT1 by TOR-C2, suggesting a secondary effect and a crosstalk between TOR and IIS pathways. (C) The link of L inactivating TOR-C1 by inhibition is found in both Lnk and InR, as well some paths of chico. In the InR experiment L appears to be up-regulated, further supporting a possible secondary effect on longevity through TOR-C2 and AKT1. (D) Another route to AKT1 activation by TOR-C2 activation, also found in both InR and Lnk sub-paths, as well as some paths of chico, involved the inactivation of RHEB by the TSC1 and TSC2 complex.
Paper: Using Answer Set Programming to Integrate RNA Expression with Signalling Pathway Information to Infer How Mutations Affect Ageing. Irene Papatheodorou, et al. PLoS One. 2012;7(12):e50881. PMC3519537, F5
Pathway figure: Using Answer Set Programming to Integrate RNA Expression with Signalling Pathway Information to Infer How Mutations Affect Ageing
